Organism: Sinorhizobium fredii (strain NBRC 101917 / NGR234)

Sub-pathway: (S)-tetrahydrodipicolinate from L-aspartate
Step 4 of 4: 4-hydroxy-tetrahydrodipicolinate reductase, gene dapB (NGR_c34880), UniProt C3MBY7, EC 1.17.1.8
  (S)-2,3,4,5-tetrahydrodipicolinate + NAD(+) + H2O = (2S,4S)-4-hydroxy-2,3,4,5-tetrahydrodipicolinate + NADH + H(+) [RHEA:35323]
  (S)-2,3,4,5-tetrahydrodipicolinate + NADP(+) + H2O = (2S,4S)-4-hydroxy-2,3,4,5-tetrahydrodipicolinate + NADPH + H(+) [RHEA:35331]
  Location: Cytoplasm
  Function: Catalyzes the conversion of 4-hydroxy-tetrahydrodipicolinate (HTPA) to tetrahydrodipicolinate.
  Evidence for the pathway: by sequence model

Sub-pathway: LL-2,6-diaminopimelate from (S)-tetrahydrodipicolinate (succinylase route)
Step 1 of 3: 2,3,4,5-tetrahydropyridine-2,6-dicarboxylate N-succinyltransferase, gene dapD (NGR_c00680), UniProt C3MF35, EC 2.3.1.117
  (S)-2,3,4,5-tetrahydrodipicolinate + succinyl-CoA + H2O = (S)-2-succinylamino-6-oxoheptanedioate + CoA [RHEA:17325]
  Location: Cytoplasm
  Evidence for the pathway: by sequence model

Pathway: L-lysine biosynthesis via DAP pathway (amino-acid biosynthesis) in Sinorhizobium fredii (strain NBRC 101917 / NGR234).
